Relations of Homo sapiens AP1S1 in Comparative Toxicogenomics Database, through Pathway Commons
This database curates links between chemicals and genes. Its gene-to-gene pairs are inferred by rule, often only because both genes are linked to the same chemical, so the cited papers may not show a direct effect.

AP1S1 controls consumption of Copper [PMID 23423674].
AP1S1 controls expression of ABCD3 [PMID 23423674]; COX4I1 [PMID 23423674]; SOD1 [PMID 23423674].
AP1S1 has its expression controlled by NOG [PMID 27188386].
AP1S1 is affected by 17beta-estradiol [PMID 19167446]; 2-palmitoylglycerol [PMID 37199045]; 5-aza-2'-deoxycytidine [PMID 17908484]; Arsenic Trioxide [PMID 17258074]; Yessotoxin [PMID 30679557]; acrolein [PMID 32699268]; aldehyde [PMID 25014914]; alpha-pinene [PMID 32699268]; amiodarone [PMID 17175557, 17567588, 29248575]; amitriptyline [PMID 17175557, 17567588]; benzo[a]pyrene [PMID 27901495]; benzo[a]pyrene diol epoxide I [PMID 19150397]; bisphenol A [PMID 30903817]; bortezomib [PMID 20977926]; butanal [PMID 26079696]; cadmium atom [PMID 35301059]; chlorpromazine [PMID 17175557]; cisplatin [PMID 27392435]; clomipramine [PMID 15342952, 17175557]; clozapine [PMID 17175557]; cobalt dichloride [PMID 19376846]; cyclosporin A [PMID 20106945, 25562108]; decabromodiphenyl ether [PMID 31675489]; dorsomorphin [PMID 27188386]; ethanol [PMID 29432896].
AP1S1 is affected by flecainide [PMID 17175557]; fluoxetine [PMID 15342952]; hydrogen peroxide [PMID 21179406]; hydroquinone O-beta-D-glucopyranoside [PMID 17103032]; ivermectin [PMID 32959892]; ketoconazole [PMID 17175557]; kojic acid [PMID 16595896]; loratadine [PMID 17567588]; ozone [PMID 23033980, 32699268]; paracetamol [PMID 22230336, 29067470, 33387578]; pentanal [PMID 26079696]; perhexiline [PMID 17175557]; phenylmercury acetate [PMID 26272509, 27188386]; propanal [PMID 26079696]; quercetin [PMID 21632981]; sodium arsenite [PMID 28595984, 34032870]; sunitinib [PMID 31533062]; tamoxifen [PMID 17175557, 17567588]; temozolomide [PMID 31758290]; tetracycline [PMID 17175557]; thioridazine [PMID 15342952, 17175557]; torkinib [PMID 30679557]; valproic acid [PMID 17292431, 25979313, 28001369]; volatile organic compound [PMID 32699268]; zimeldine [PMID 17175557].